SynGO synapse annotation of Rpl26
GO-CAM causal activity model. Organism: Mus musculus.
Rationale: 18/5/2018 Pim rule: NAS_CPLX_1 rationale: Ribosomes are present in the axonal compartment (Fig.1, RL22 used as marker protein using the RiboTag mouse line; electron and fluorescence microscopy) and protein translation is shown to occur in this compartment (PMID:27321671). RL26 is a generally accepted constituent of the ribosome. No functions of RL26 are known independent from the ribosomal complex. Inference to term "translation (GO:0006412)" occurs_in "presynapse (GO:0098793)" is trivial. C_ref CC: SynGO ID #1681 ("presynaptic ribosome") P_inf CC: SynGO ID #3162 P_inf CC additional: - Biesemann et al.(2014), PMID:24413018, TableS1, prep:synapse - Bayes et al.(2012), PMID:23071613, TableS1, prep:psd - Distler et al.(2014), PMID:25211037, Table S1, prep:synapse Complex membership: RL26 protein is a fixed member of the 60S ribosomal subunit complex. - Shown in crystal structure (PMID:28138070, see Fig.1, name: ul24) - GO annotations to "structural constituent of ribosome (GO:0003735)" (ISO and IEA). Experimental description: "In-depth protein profiling of the postsynaptic density from mouse hippocampus using data-independent acquisition proteomics."

Annotated activities:
1. activity of Rpl26 [author statement without traceable support: PMID 25211037]
   part of: translation at presynapse [PMID 25211037]

Gene products: Rpl26